Nuclear receptors in lipid metabolism and toxicity
Danio rerio pathway, WikiPathways WP1326
This pathway was inferred from Homo sapiens pathway WP299(r45336)] with a 42% conversion rate.
Classified as: lipid metabolic pathway

Nuclear receptors are transcription factors that are activated upon binding to its ligands. Initially, they had been classified as classic endocrine nuclear hormone receptors and orphan receptors. However, further studies have led to the identification of lipid ligands for some of these adopted orphan receptors, which are responsible for lipid metabolism, storage or elimination. One of the characteristics of these receptors is that they act by forming heterodimers with retinoid X receptor (RXR). The receptors include peroxisome proliferators-Activated receptors (PPARs) for fatty acids, liver X receptor (LCR) for oxysterols, Farnesoid X receptors (FXR) for bile acids and steroid xenobiotic receptor/X receptor (SXR/PXR or Nsil2) for xenobiotics. Other orphan receptors also require RXR for its functions are vitamin D receptor (VDR) for vitamin D and retinoic acid receptor (RAR) for retinoid acids, although these receptors are not involved in lipid metabolism. Upon binding to various ligands, three classes of proteins are synthesized including lipid binding proteins, the ATP-binding cassette (ABC) transporters and cytochrome P450 member proteins which catalyzes lipid anabolism, metabolism and elimination.
In addition to lipid metabolism, some members of the cytochrome P450 family genes are responsible for activation of procarcinogens, detoxification of environmental toxins and metabolism of drugs and xenobiotics. In particular, CAR, Nsil2 and recently identified VDR are important in up-regulation of these cytochromes. Of all the human cytochrome P450 genes, only a few CYP1A2, CYP2C9, CYP2C19, CYP2D6, CYP2E1 and CYP3A4 account for most toxicity effects, specifically CYP3A is responsible for clearing approximately half of the clinically prescribed drugs. For instance, acetaminophen, one of the most commonly used drug, is toxic in high doses due to the activation of CAR and the drugs subsequent conversion to acetyl-p-benzoquinone imine (NAPQI) by CYP1A2, CYP2E1 and CYP3A.

Steps of the pathway:
- (MIR33A, MIR33B) inhibits ABCA1
- Acetyl CoA leads to Fatty Acids
- Acetyl CoA leads to Isoprenoids
- Fatty Acids leads to pparg
- Fatty Acids leads to PPARD
- Fatty Acids leads to PPARA
- Fatty Acids leads to DIET
- pparg leads to (ABCA1, cyp4t8) (dashed line)
- PPARD leads to ABCA1 (dashed line)
- PPARA leads to (CYP4A11, ABCB4, ABCD2, abcd3a) (dashed line)
- DIET leads to 1,25-Dihydroxy-Vitamins D3
- 1,25-Dihydroxy-Vitamins D3 leads to VDR
- VDR leads to (CYP2C9, cyp3a65, CYP2B6, cyp24a1) (dashed line)
- Isoprenoids leads to Lanosterol
- Lanosterol leads to 7-DehydroCholesterol
- 7-DehydroCholesterol leads to 1,25-Dihydroxy-Vitamins D3 (catalysed by LOC793309 (cyp27b1))
- 7-DehydroCholesterol leads to Cholesterol
- Cholesterol leads to Bile Acids (catalysed by cyp7a1a)
- Cholesterol leads to Oxysterol
- Cholesterol leads to Steroids
- Bile Acids leads to nr1h4
- nr1h4 leads to (abcb11b, CYP8B1, cyp7a1a) (dashed line)
- Oxysterol leads to nr1h3
- nr1h3 leads to (abcg5, abcg1, cyp7a1a, ABCA1, abcg6) (dashed line)
- Steroids leads to NR1I3
- Steroids leads to nr1i2
- NR1I3 leads to (cyp3a65, CYP1A2, ABCC3, CYP2B6, CYP2E1, CYP2C9) (dashed line)
- nr1i2 leads to (abcc2, cyp3a65, ABCB1a, ABCB1, CYP2C9) (dashed line)
- DIET leads to Retinoic acid
- DIET leads to Cholesterol
- DIET leads to Xenobiotics
- Retinoic acid leads to rargb
- Retinoic acid leads to RARA
- Retinoic acid leads to rarga
- rargb leads to cyp26a1 (dashed line)
- RARA leads to cyp26a1 (dashed line)
- rarga leads to cyp26a1 (dashed line)
- Xenobiotics leads to NR1I3
- Xenobiotics leads to nr1i2
- (MIR33A, MIR33B) inhibits ABCB1

Also drawn, without a connecting line: (MIR33B, MIR33A)

Gene products (20): cyp3a65, abcc2, pparg, nr1i2, abcb11b, abcg5, abcg1, cyp26a1, abcc3, cyp7a1, rarga, cyp27b1, rargb, cyp4t8, abcb4, cyp24a1, nr1h3, nr1h4, abcd2, abcd3a

Small molecules: Fatty Acids (CHEBI:35366), Steroids, Cholesterol (CAS 57-88-5), 7-DehydroCholesterol (CAS 434-16-2), 1,25-Dihydroxy-Vitamins D3, Bile Acids (CHEBI:3098), Retinoic acid (HMDB0001852), Acetyl CoA (CAS 72-89-9), Lanosterol (CHEBI:16521), Oxysterol, Isoprenoids (CHEBI:24913)

Notes on components:
- nr1h4: Farnesoid X-activated receptor